Curated chemical-gene interactions, Comparative Toxicogenomics Database
Organism: Mustela putorius furo

Interactions in context:
- the compound binds to and results in increased activity of CNR1 protein (PMID 17459108)
- the compound binds to and results in increased activity of TRPV1 protein (PMID 17459108)

Compound: arvanil (MeSH C121153)
